Kinetic measurements of one enzymatic reaction
Ovis aries: L-iditol 2-dehydrogenase (EC 1.1.1.14), SORD (P07846). Source: Substrate specificity of sheep liver sorbitol dehydrogenase (PMID 9461546).
  forward direction; tissue liver
  values for wildtype, pH 7.4, 23.5 °C: Km(1-(4-Hydroxyphenyl)-2-aminoethanol) 0.0013 M, kcat(1-(4-Hydroxyphenyl)-2-aminoethanol) 0.13 s^-1, kcat/Km(1-(4-Hydroxyphenyl)-2-aminoethanol) 1e+05 M^-1 s^-1
  values for wildtype, pH 9.9, 23.5 °C: Km(1-(4-Hydroxyphenyl)-2-aminoethanol) 0.015 M, kcat(1-(4-Hydroxyphenyl)-2-aminoethanol) 7.5 s^-1, kcat/Km(1-(4-Hydroxyphenyl)-2-aminoethanol) 5e+05 M^-1 s^-1

Reaction: NAD+ + 1-(4-Hydroxyphenyl)-2-aminoethanol <-> NADH + H+ + 1-(4-Hydroxyphenyl)-2-aminoethanone (SABIO-RK)